Pathway figure: Schematic view of the metabolic pathway associated with bleomycin synthesis in S
Paper: Enhancement of bleomycin production in Streptomyces verticillus through global metabolic regulation of N-acetylglucosamine and assisted metabolic profiling analysis. Hong Chen, et al. Microb Cell Fact. 2020;19:32. PMC7017467, F6

Caption: Schematic view of the metabolic pathway associated with bleomycin synthesis in S. verticillus. The precursors for bleomycin production were represented by colored rectangular boxes. The dashed arrows indicated that there were multiple reaction steps in this line. EMP, Embden–Meyerhof–Parnas pathway; PP, Pentose Phosphate pathway; PEP, Phosphoenolpyruvate; PRPP, 5-Phosphoribosyl 1-Pyrophosphate; TCA, Tricarboxylic acid cycle; AKG, α-Ketoglutaric acid
